MNXR99886: Glycerophosphoglycerol exchange

Reaction: sn-glycero-3-phospho-(1'-rac-glycerol) (MNXM1106891) [side 1] = sn-glycero-3-phospho-(1'-rac-glycerol) (MNXM1106891) [side 2]
Mass and charge balanced. Transport between compartments.
Compounds:
- sn-glycero-3-phospho-(1'-rac-glycerol) (MNXM1106891; chebi:84515), C6H14O8P, charge -1, SMILES O=P([O-])(OCC(O)CO)OC[C@H](O)CO

The same reaction in each source database:
- BiGG EX_g3pg_e (Glycerophosphoglycerol exchange): Glycerophosphoglycerol [model boundary] = Glycerophosphoglycerol [extracellular]
- BiGG G3PGtex (Glycerophoglycerol transport via diffusion (extracellular to periplasm)): Glycerophosphoglycerol [periplasm] = Glycerophosphoglycerol [extracellular]
- ModelSEED rxn08562 (glycerophoglycerol transport via diffusion (extracellular to periplasm); G3PGtex; glycerophoglycerol transport via diffusion): Glycerophosphoglycerol [inside] = Glycerophosphoglycerol [outside]
